Interplay between NMDA and TrkB receptors mediated by ALA-induced lipid rafts in neuronal plasma membranes
Alpha-Linolenic Acid: An Omega-3 Fatty Acid with Neuroprotective Properties—Ready for Use in the Stroke Clinic?. Nicolas Blondeau, et al. Biomed Res Int. 2015;2015:519830. PMC4350958, F2

Interplay between NMDA and TrkB receptors mediated by ALA-induced lipid rafts in neuronal plasma membranes. An increase in the nutraceutical ALA is hypothesized to markedly increase membrane fluidity leading to the efficient formation of lipid rafts [] in neuronal plasma membranes. Lipid rafts are the functional domains of the plasma membrane and play a crucial role in the regulation of transmembrane signaling []. TrkB receptors and some NMDA receptors are constituents of lipid rafts [–] and one of the major nonprotein components of lipid rafts is cholesterol []. The enhanced formation and/or efficiency of transmembrane signaling is hypothesized to result in enhanced activation (phosphorylation) of NMDA and TrkB receptors via the binding of BDNF to its cognate receptor, TrkB. Activation of NMDA receptors results in enhanced calcium influx and activation of signal transduction pathways leading to activation of nuclear factor kappa B (NF-κB) via the canonical pathway (phosphorylation of I-κB leads to its dissociation from the dimer (p65/p50) which then translocates to the nucleus where it binds to κB sites to regulate gene expression) which in turn increases BDNF mRNA and protein levels [–]. Enhanced intracellular BDNF protein expression would lead to an increase in secretion, thereby maintaining its availability to bind to TrkB in an autocrine fashion [, ] as well as to stimulate neurogenesis, synaptogenesis, and synaptic function at distant sites (paracrine function).

Candidate Homo sapiens genes, from OCR of the figure and alias matching: NTRK2, BDNF, BDNF-AS, DLG4, RELA, SYT1, GORASP1, WNK1, CD40, ARHGEF7, ASCC1, H3P40
